Reaction: H2O + cis-Homo(2)-aconitate <-> Homo(2)-isocitrate (SABIO-RK)

Methanocaldococcus jannaschii: homoaconitate hydratase (EC 4.2.1.36), hacA (Q58409), hacB (Q58667), hacB (Q58667). Source: Methanogen homoaconitase catalyzes both hydrolyase reactions in coenzyme B biosynthesis (PMID 18765671).
  H2O + cis-Homo(2)-aconitate => Homo(2)-isocitrate; rate law Michaelis-Menten; recombinant; pH 8.5, 60 °C; Km(cis-Homo(2)-aconitate) 2e-05 ± 2e-06 M, kcat/Km(cis-Homo(2)-aconitate) 5e+04 M^-1 s^-1, kcat 1 s^-1, Vmax 1.55e-05 ± 3.333e-07 mol s^-1 g^-1, concentration(unknown compound) 0.01 mg/ml